Organism: Xylella fastidiosa (strain 9a5c)

Sub-pathway: protein N(6)-(lipoyl)lysine from octanoyl-[acyl-carrier-protein]
Step 1 of 2: Octanoyltransferase, gene lipB (XF_1270), UniProt Q9PDV9, EC 2.3.1.181
  octanoyl-[ACP] + L-lysyl-[protein] = N(6)-octanoyl-L-lysyl-[protein] + holo-[ACP] + H(+) [RHEA:17665]
  Location: Cytoplasm
  Function: Catalyzes the transfer of endogenously produced octanoic acid from octanoyl-acyl-carrier-protein onto the lipoyl domains of lipoate-dependent enzymes. Lipoyl-ACP can also act as a substrate although octanoyl-ACP is likely to be the physiological substrate.
  Evidence for the pathway: by sequence model
Step 2 of 2: Lipoyl synthase, gene lipA (XF_1269), UniProt Q9PDW0, EC 2.8.1.8
  [[Fe-S] cluster scaffold protein carrying a second [4Fe-4S](2+) cluster] + N(6)-octanoyl-L-lysyl-[protein] + 2 oxidized [2Fe-2S]-[ferredoxin] + 2 S-adenosyl-L-methionine + 4 H(+) = [[Fe-S] cluster scaffold protein] + N(6)-[(R)-dihydrolipoyl]-L-lysyl-[protein] + 4 Fe(3+) + 2 hydrogen sulfide + 2 5'-deoxyadenosine + 2 L-methionine + 2 reduced [2Fe-2S]-[ferredoxin] [RHEA:16585]
  Cofactors: [4Fe-4S] cluster
  Location: Cytoplasm
  Function: Catalyzes the radical-mediated insertion of two sulfur atoms into the C-6 and C-8 positions of the octanoyl moiety bound to the lipoyl domains of lipoate-dependent enzymes, thereby converting the octanoylated domains into lipoylated derivatives.
  Evidence for the pathway: by sequence model

Pathway: protein lipoylation via endogenous pathway (protein modification) in Xylella fastidiosa (strain 9a5c).
